Ketone bodies synthesis and degradation
Canis familiaris pathway, WikiPathways WP1134
This pathway was inferred from Homo sapiens pathway WP311(r21335)] with a 55% conversion rate.
Classified as: ketone bodies metabolic pathway

Ketone bodies are three water-soluble compounds that are produced as by-products when fatty acids are broken down for energy in the liver and kidney. They are used as a source of energy in the heart and brain. In the brain, they are a vital source of energy during fasting.

Source: Wikipedia

Interactions:
- Fatty acid beta-oxidation leads to Acetyl-CoA (dashed line)
- Acetoacetate <-> 3-Hydroxy-butyrate (with BDH1)
- Acetoacetate <-> Acetoacetyl-CoA
- Acetoacetyl-CoA leads to Acetyl-CoA (with ACAT1)
- Acetoacetyl-CoA leads to 3-Hydroxy-3-methylglutaryl-CoA (also taking part, side not shown in the drawing: Acetyl-CoA; with HMGCS2)
- Acetoacetyl-CoA leads to Fatty acid metabolism (dashed line)
- 3-Hydroxy-3-methylglutaryl-CoA leads to Acetyl-CoA + Acetoacetate (with HMGCL)
- Sterol biosynthesis <-> 3-Hydroxy-3-methylglutaryl-CoA (dashed line)
- Glycolysis leads to Acetyl-CoA (dashed line)
- Pyruvate metabolism leads to Acetoacetyl-CoA (dashed line)

Also drawn, without a connecting line: OXCT1

Genes and proteins (5): HMGCL, ACAT1, HMGCS2, OXCT1, BDH1

Metabolites: Acetyl-CoA (CAS 72-89-9), Acetoacetyl-CoA (CAS 1420-36-6), 3-Hydroxy-butyrate (PubChem-compound 441), Acetoacetate (PubChem-compound 6971017), 3-Hydroxy-3-methylglutaryl-CoA (CAS 1553-55-5)

Diagram labels: (HMG-CoA cycle); * pathway-regulated enzymes: HMG-CoA synthase, mt